bisphenol A
Kryptolebias marmoratus, Comparative Toxicogenomics Database, MeSH C006780

Bisphenol A results in increased expression of mRNA:
- FIGLA, NR0B1, STAR, WT1 (PMID 21632026)
- CGA, FSHB, LHB (PMID 20647052)
- MRAS, RRAS, RRAS2 (PMID 19000778)
- CYP19A1A, CYP19A1B (PMID 16707107)
- ESR1 (PMID 16759644)
- GNRHR (PMID 18280221)
- GSTM.1 (PMID 18571633)
- NRAS (PMID 18248853)

Bisphenol A results in decreased expression of mRNA:
- AMH, DMRT1, NR5A2 (PMID 21632026)
- CLOCK (PMID 24726801)
- MGMT (PMID 20965277)

Bisphenol A affects the expression of mRNA:
- CRY1, CRY2, CYC, PER2 (PMID 24726801)
- TP53 (PMID 17950039)
